1-deoxy-D-xylulose 5-phosphate biosynthesis in Moorella thermoacetica (strain ATCC 39073 / JCM 9320)

Class: Metabolic intermediate biosynthesis

Sub-pathway: 1-deoxy-D-xylulose 5-phosphate from D-glyceraldehyde 3-phosphate and pyruvate
Step 1 of 1: 1-deoxy-D-xylulose-5-phosphate synthase, gene dxs (Moth_1511), UniProt Q2RIB9, EC 2.2.1.7
  D-glyceraldehyde 3-phosphate + pyruvate + H(+) = 1-deoxy-D-xylulose 5-phosphate + CO2 [RHEA:12605]
  Cofactors: Mg(2+), thiamine diphosphate
  Evidence for the pathway: by sequence model
